Biosynthesis of acetylaranotin in Aspergillus terreus NIH2624

Organism: Aspergillus terreus NIH2624 (NCBI taxon 341663)
Biosynthetic class: NRPS, Type I
Locus: CH476597.1, positions 1891389-1919011
Annotation: completeness unknown, quality questionable.

Compounds
acetylaranotin: C22H20N2O8S2, 504.0661 Da; SMILES CC(=O)OC1C=COC=C2C1N3C(=O)C45CC6=COC=CC(C6N4C(=O)C3(C2)SS5)OC(=O)C; bioactivity: cytotoxic at 21.2 micromolar; database ids pubchem:161315

Genes, in cluster order
ATEG_03466 (EAU36740.1; 303 aa, - strand): predicted protein
ATEG_03467 (EAU36741.1; 624 aa, - strand): conserved hypothetical protein. predicted role: transport
ATEG_03468 (EAU36742.1; 228 aa, - strand): predicted protein. predicted role: biosynthetic, additional; domains p450
ATEG_03469 (EAU36743.1; 155 aa, + strand): predicted protein
ATEG_03470 (EAU36744.1; 1507 aa, - strand): predicted protein. predicted role: biosynthetic; domain order Condensation_DCL - AMP-binding - PCP - Condensation_LCL
ATEG_03471 (EAU36745.1; 489 aa, - strand): hypothetical protein. predicted role: biosynthetic, additional; domains p450
ATEG_03472 (EAU36746.1; 874 aa, - strand): conserved hypothetical protein. predicted role: biosynthetic, additional; domain order Aminotran_1_2
ATEG_03473 (EAU36747.1; 410 aa, + strand): hypothetical protein
ATEG_03474 (EAU36748.1; 718 aa, + strand): predicted protein. predicted role: biosynthetic, additional; domains p450
ATEG_03475 (EAU36749.1; 449 aa, + strand): predicted protein. predicted role: transport

Assembly line
Module Unk01 on ATEG_03470 (NRPS type1): adenylation selecting phenylalanine [Structure-based inference [doi:10.1021/ja3123653]]

References: PMID 23586797, doi:10.1021/ja3123653, doi:10.1111/j.1365-2672.2010.04885.x